Curated chemical-gene interactions, Comparative Toxicogenomics Database
Organism: Mus musculus

The compound results in increased expression of mRNA:
- Abi1, Adora1, Alx4, Alyref, Apaf1, Arnt2, Atf3, Atf4, Bach1, Barhl1, Bmp6, Btg2, Casp7, Ccl3, Ccl4, Ccl7, Ccnb2, Ccnd1, Ccne1, Ccnf, Ccng1, Ccng2, Ccnt1, Ccr1, Cd14, Cd22, Cd247, Cd27, Cd4, Cd40, Cd44, Cd7, Cdc25b, Cdh15, Cdh8, Cdkn1a, Cdx1, Cer1, Cntn1, Crabp2, Csf3r, Ctnna2, Cux1, Cux2, Cxcl2, Cxcr2, Cyp1b1, Dbh, Dcc, Dlx2, Dlx4, Dlx6, Ebf1, Egr2, Ei24, Eomes, Epas1, Ets2, Etv4, Eya1, Eya3, Fas, Fcgr2b, Fgr, Fos, Foxa2, Foxb1, Foxd4, Foxg1, Fst, Gadd45a, Gbx2, Gcm1, Gdf9, Gja1, Gja3, Gja5, Gja8, Gjb1, Gjb2, Hap1, Hbegf, Hcfc1, Hesx1, Hif1a, Hmx2, Hoxa1, Hoxa11, Hoxa5, Hoxa9, Hoxb9, Hoxc9, Hoxd12, Hoxd3, Hoxd4, Hsf2, Hsp90aa1, Hspa5, Hspb1, Icam1, Ighmbp2, Ihh, Il10ra, Il12b, Il4ra, Il5ra, Isg15, Itga2, Itga5, Itgb1, Jun, Kcnab1, Kcnb1, Kcne1, Kcnmb1, Lcat, Ldb2, Lef1, Lhx5, Lhx8, Mafk, Map3k8, Mapk10, Marcksl1, Mc3r, Mdm2, Mef2a, Mef2b, Mef2c, Meox2, Mgst1, Myf5, Myf6, Nab1, Ndn, Neurod1, Neurod4, Neurod6, Neurog3, Nf1, Ngf, Nhlh1, Nr2c1, Ocln, Odc1, Pax7, Pcsk1, Pcsk2, Pdcd6, Phc1 (PMID 15674843)
- Phlda1, Pitx3, Pkib, Ptgis, Rab19, Rag1, Rarb, Rax, Rb1, Rbl1, Rbl2, Rhox5, Rnf2, Rxrg, Scg2, Sema4d, Sim1, Six4, Slc18a3, Slc1a1, Slc1a2, Slc1a5, Slc1a6, Snrpn, Sox3, Sp4, Spp1, Stag2, Syt8, Tead1, Th, Tlx2, Tnfaip3, Tnfsf10, Tph1, Tpo, Traf3, Traf4, Ttf1, U2af1, Vcam1, Vegfa, Vsx2, Vtn, Ybx1, Yy1, Zfp37, Zfp60, Zfp92, Zic2, Zic3 (PMID 15674843)
- Acadm, Adam10, Adam3, Adat1, Adcy7, Adm, Adra1a, Aldh1a7, Alox12, Ang2, Atoh7, Atp6v0a2, B4galt6, Bdnf, Bmpr1b, Cabp1, Camk2b, Capn6, Caprin1, Ca6, Casp8ap2, Ccl9, Ccnl1, Cd28, Cd53, Celf2, Chd1, Cish, Cngb3, Cntn4, Csf1, Csn, Csrp2, Cyp2b10, Cyth1, Defa29, Dmbt1, Dnaja2, Dnmt3b, Dntt, Dpagt1, Dsc2, Edar, Eif2ak3, Eif4ebp1, Elf3, Enpep, Entpd3, Ephb4, Epor, Espn, Exoc4, Fdxr, Fgf21, Fkbp3, Foxa1, Foxc1, Fshb, Gabrg2, Gad1, Gcnt1, Gdf10, Gimap1, Glycam1, Gpd2, Gps2, Gsta2, Gtpbp2, Hacl1, Hdac3, Heph, Hey1, Hey2, Hsd17b10, Hsd17b8, Hspa4, Htr2c, Id3, Idua, Ifi204, Ifna11, Igbp1b, Il2ra, Il2rb, Irag2, Kcns1, Kcnu1, Kif1b, Kif3c, Kifc2, Klk6, Klrg1, Krtap15-1, Laptm4a, Ltb4r1, Ltf, Mapk14, Marcks, Matk, Mcpt2, Mgat3, Mr1, Mras, Mrpl23, Myc, Mycs, Nfe2l2, Nptn, Npy1r, Nsg1, Oat, Otp, Papolb, Pbx1, Pcna, Pdcd10, Pdha2, Pdpn, Pfkfb2, Phlda2, Phyh, Pigq, Plod2, Podxl, Polr1b, Pou1f1, Ppp2r5d, Ppp4c, Prdx1, Prkacb, Prl2a1, Prl6a1, Ptgds, Ptpn12, Ptprk, Rad17, Rlim, Rps6ka2, Runx3, Scgb1a1, Scly, Siae, Slc1a3, Slc22a5, Slc6a3, Slc7a7, Slc7a8, Slco1a1, Smad6, Snrpc (PMID 15674844)
- Sox5, Sphk2, Spink1, Spry1, Spry4, Sptbn1, Surf1, Suv39h1, Syt4, Tbr1, Tbxa2r, Tcp10b, Tead4, Tekt1, Tenm3, Tgoln1, Tgoln2, Tnfaip2, Tra2b, Trex2, Tro, Trp63, Trpc1, Trpc6, Tsc22d1, Tspan7, Tssc4, Ttk, Ube3a, Urod, Usp25, Vpreb1a, Yme1l1, Zfp61, ZNF101, Zfp93, Zfp239 (PMID 15674844)
- Akt2, Bax, Bcl2l11, Bid, Bmf, Bsg, C5ar1, Capn3, Casp8, Ccl2, Ccl6, Ccr2, Ccr5, Cd47, Cebpd, Cfb, Chek2, Creb1, Ddit3, Dsg3, E2f1, Egr1, Gpx1, Gss, H3f3a, H3f3b, Ikbkg, Il1rl1, Il1rn, Insr, Irak3, Itgb2, Lbp, Lgals1, Map2k1, Map3k7, Mif, Myd88, Nfkbia, Nfkbie, Osm, Pik3cd, Pik3cg, Pik3r5, Pkn1, Pla2g4b, Pmaip1, Prdx3, Ptgs2, Rps6ka4, Rras2, S100a9, Serpine2, Sod2, Stat1, Stat3, Tgfa, Tirap, Tlr1, Tlr2, Tlr3, Tlr4, Tnfrsf10b, Tradd, Trp53inp1 (PMID 18955075)
- Mir125a, Mir139, Mir150, Mir155, Mir191, Mir192, Mir196b, Mir19a, Mir206, Mir20b, Mir212, Mir3107, Mir342, Mir411, Mir449a, Mir452, Mir484 (PMID 26456178)
- Ccl12, Cx3cl1, Cxcl11, Cxcr3, Cxcr4, Cxcr5, Il12rb1, Il15, Il18r1, Il4, Pin1, Tnf, Tnfrsf1a, Tnfsf4, Xpc (PMID 19778212)
- Aurka, Aurkb, Aurkc, Dnmt1, Esco2, Hat1, Kmt5a, Nsd2, Prmt7, Prmt8, Setd6, Smyd1 (PMID 26392148)
- Clcf1, Cxcl1, Krt17, Krt18, Ppbp, Slfn1, Socs3 (PMID 16377760)
- Csf2, Il1b, Il6 (PMID 11083082)
- Cxcl10, Mmp12, Mmp8 (PMID 29935281)
- Csf3, Sell (PMID 25275893)
- Krt1 (PMID 21939433)
- Lamc2 (PMID 19526566)
- Mmp9 (PMID 16489579)
- Plau (PMID 9101041)

The compound results in decreased expression of mRNA:
- Acan, Adcy6, App, Bmp1, Calcr, Camk4, Cd40, Cdkn1b, Dbp, Eya2, Fancc, Fbn1, Fgf11, Fgf12, Fgf7, Fn1, Fyn, Fzd9, Gdf10, Gria1, Gtf2i, Hoxa2, Igf1, Igfbp3, Igfbp5, Il4, Inhbe, Itpr2, Ivl, Kif1a, Kl, Krt15, Lama2, Lamc1, Ldb1, Lfng, Map3k12, Map4, Mc5r, Mesp2, Mnt, Nid1, Notch2, Ntrk2, Pbx2, Penk, Pmp22, Pnoc, Pou2f3, Prkcb, Ptch2, Ptprg, Rasgrf1, Reln, Sag, Sema3e, Sfrp2, Shh, Slc6a9, Smad3, Srpk2, Tbx1, Tlx1, Vamp1, Wnt1 (PMID 15674843)
- Mir106b, Mir143, Mir145a, Mir148a, Mir149, Mir151, Mir185, Mir193b, Mir214, Mir21a, Mir22, Mir222, Mir27b, Mir30a, Mir30d, Mir30e, Mir31, Mir324, Mir328, Mir335, Mir339, Mir3572, Mir361, Mir378a, Mir494, Mir505, Mir652, Mir708, Mir7-1, Mir744, Mir872, Mirlet7d (PMID 26456178)
- Cdyl, Ciita, Dnmt3a, Dnmt3b, Dot1l, Hdac11, Hdac4, Hdac8, Hdac9, Kat2b, Kdm4a, Kdm4c, Kdm5b, Kdm5c, Kdm6b, Kmt5b, Mysm1, Ncoa1, Ncoa3, Ncoa6, Nsd1, Setd1b, Setd5, Setd7, Smyd3, Ube2b (PMID 26392148)
- Capn5, Dmd, Eef2k, Ep300, F3, Ghr, Gsta2, Gstm1, Gstm2, Gstm5, Hexb, Il18, Mapk13, Mpo, Pak3, Pik3c2g, Pik3r1, Rps6ka5, Serpinb5, Tgfb2, Tgfb3, Trp53bp2, Ttk (PMID 18955075)
- Ccl24, Ccl6, Ccr4, Ccr6, Cxcl12, Ercc4, H2az1, Il10, Il10ra, Ltbr, Nbn, Pin1, Rad23b, Rad50, Rad51, Rad52, Rad54l, Rev3l, Rprm, Tert, Trp53 (PMID 19778212)
- Fgfr3, Gas1, Itgb5, Kif16b, Kif1b, Kifap3, Mycl, Ppp2r5c, Ppp3ca, Rbl2, Stag1 (PMID 16377760)
- Eef1a2, Irag1, Lypla2, Or52a5, Trap1a (PMID 15674844)

The compound results in increased expression of protein:
- Ccl2, Ccl3, Csf3, Cxcl1, Cxcl10 (PMID 29935281)
- Cnr1, Cnr2, Faah, Ppara (PMID 27125198)
- Csf2, Il1b, Il6 (PMID 11083082)
- Apcs, Mpo (PMID 11428626)
- Bax, Trp53 (PMID 19560481)
- Il1a (PMID 11428647)
- Lamc2 (PMID 19526566)
- Mmp9 (PMID 16489579)
- Tac1 (PMID 15388249)
- Tnf (PMID 16001271)

The compound results in increased phosphorylation of protein:
- Atf2, Map2k4, Map2k7, Mapk1, Mapk3, Mapk8, Mapk9, Rela, Rps6ka5 (PMID 18200059)

The compound analog results in increased activity of protein:
- Cat, G6pdx, Gsr (PMID 15147793)

The compound results in increased activity of protein:
- Casp3 (PMID 11886524)
- Rela (PMID 18200059)

The compound results in decreased activity of protein:
- Gsr, Sod2 (PMID 19560481)

The compound affects the expression of mRNA:
- Setd1a, Usp22 (PMID 26392148)

The compound affects the localization of protein:
- Bcl2 (PMID 19560481)

Interactions in context:
- PARP1 protein inhibits the reaction [the compound results in increased activity of CASP3 protein] (PMID 11886524)
- Dimercaprol inhibits the reaction [the compound results in increased expression of CLCF1 mRNA] (PMID 16377760)
- Indomethacin inhibits the reaction [the compound results in increased expression of CLCF1 mRNA] (PMID 16377760)
- Dimercaprol inhibits the reaction [the compound results in increased expression of CXCL1 mRNA] (PMID 16377760)
- RELA protein affects the reaction [the compound results in increased expression of CXCL1 mRNA] (PMID 18200059)
- Dimercaprol inhibits the reaction [the compound results in increased expression of CXCL2 mRNA] (PMID 16377760)
- Indomethacin inhibits the reaction [the compound results in increased expression of CXCL2 mRNA] (PMID 16377760)
- RELA protein affects the reaction [the compound results in increased expression of CXCL2 mRNA] (PMID 18200059)
- Dimercaprol inhibits the reaction [the compound results in decreased expression of FGFR3 mRNA] (PMID 16377760)
- Dimercaprol inhibits the reaction [the compound results in decreased expression of GAS1 mRNA] (PMID 16377760)
- the compound results in increased phosphorylation of and results in increased activity of IKBKB protein (PMID 18200059)
- Dimercaprol inhibits the reaction [the compound results in decreased expression of ITGB5 mRNA] (PMID 16377760)
- Dimercaprol inhibits the reaction [the compound results in decreased expression of KIF16B mRNA] (PMID 16377760)
- Dimercaprol inhibits the reaction [the compound results in decreased expression of KIF1B mRNA] (PMID 16377760)
- Indomethacin inhibits the reaction [the compound results in decreased expression of KIF1B mRNA] (PMID 16377760)
- Dimercaprol inhibits the reaction [the compound results in decreased expression of KIFAP3 mRNA] (PMID 16377760)
- Dimercaprol inhibits the reaction [the compound results in increased expression of KRT17 mRNA] (PMID 16377760)
- Dimercaprol inhibits the reaction [the compound results in increased expression of KRT18 mRNA] (PMID 16377760)
- Dimercaprol inhibits the reaction [the compound results in increased expression of MAFK mRNA] (PMID 16377760)
- Matrix Metalloproteinase Inhibitors inhibits the reaction [the compound results in increased expression of MMP9 mRNA] (PMID 32479919)
- Matrix Metalloproteinase Inhibitors inhibits the reaction [the compound results in increased expression of MMP9 protein] (PMID 32479919)
- MPG protein results in increased susceptibility to the compound (PMID 17292678)
- Dimercaprol inhibits the reaction [the compound results in decreased expression of MYCL mRNA] (PMID 16377760)
- the compound results in increased phosphorylation of and results in increased degradation of NFKBIA protein (PMID 18200059)
- Dexamethasone inhibits the reaction [the compound results in increased activity of PLAU protein] (PMID 9101041)
- Dexamethasone inhibits the reaction [the compound results in increased expression of PLAU mRNA] (PMID 9101041)
- the compound results in increased expression of and results in increased activity of PLAU protein (PMID 9101041)
- Ryanodine promotes the reaction [the compound results in increased activity of PLAU protein] (PMID 9101041)
- Vanadates inhibits the reaction [the compound results in increased activity of PLAU protein] (PMID 9101041)
- Dimercaprol inhibits the reaction [the compound results in increased expression of PPBP mRNA] (PMID 16377760)
- Indomethacin inhibits the reaction [the compound results in increased expression of PPBP mRNA] (PMID 16377760)
- Dimercaprol inhibits the reaction [the compound results in decreased expression of PPP2R5C mRNA] (PMID 16377760)
- Dimercaprol inhibits the reaction [the compound results in decreased expression of PPP3CA mRNA] (PMID 16377760)
- PTGS1 protein results in decreased susceptibility to the compound (PMID 15451306)
- [Celecoxib results in decreased activity of PTGS2 protein] which results in decreased susceptibility to the compound (PMID 15451306)
- PTGS2 protein results in increased susceptibility to the compound (PMID 15451306)
- the compound results in increased phosphorylation of and results in increased activity of RAF1 protein (PMID 18200059)
- Dimercaprol inhibits the reaction [the compound results in decreased expression of RBL2 mRNA] (PMID 16377760)
- Dimercaprol inhibits the reaction [the compound results in increased expression of SLFN1 mRNA] (PMID 16377760)
- Dimercaprol inhibits the reaction [the compound results in increased expression of SOCS3 mRNA] (PMID 16377760)
- Dimercaprol inhibits the reaction [the compound results in decreased expression of STAG1 mRNA] (PMID 16377760)
- olvanil inhibits the reaction [the compound results in increased expression of TAC1 protein] (PMID 15388249)
- Iodine inhibits the reaction [the compound results in increased expression of TNF protein] (PMID 16001271)

Effects on cell and tissue processes:
- the compound results in increased cellular response to DNA damage stimulus, in Animal Structures (PMID 26551547)
- the compound affects DNA methylation on cytosine, in Endothelial Cells, Cells, Cultured (PMID 29155286)
- the compound results in increased DNA methylation on cytosine, in Embryo, Mammalian, Endothelial Cells, Cells, Cultured (PMID 26392148)
- the compound results in decreased DNA repair, in Animal Structures (PMID 26551547)
- [Indomethacin binds to 3,3-dimethylbutan-1-ol] inhibits the reaction [the compound results in increased leukocyte chemotaxis involved in inflammatory response], in Dermis, Leukocytes (PMID 29127031)
- the compound results in increased leukocyte chemotaxis involved in inflammatory response, in Skin, Leukocytes (PMID 29127031)
- the compound results in increased mast cell activation, in Skin (PMID 25275893)
- the compound results in decreased nucleus organization, in Embryoid Bodies, Endothelial Cells, Cells, Cultured (PMID 26456178)
- the compound results in increased positive regulation of cell death, in Embryo, Mammalian, Endothelial Cells, Cells, Cultured (PMID 26392148)
- the compound results in decreased positive regulation of cell population proliferation, in Embryoid Bodies, Endothelial Cells, Cells, Cultured (PMID 26456178)
- Matrix Metalloproteinase Inhibitors inhibits the reaction [the compound results in increased positive regulation of cellular extravasation], in Leukocytes, Skin (PMID 32479919)
- the compound results in increased positive regulation of cellular extravasation, in Leukocytes, Skin (PMID 32479919)
- the compound results in increased positive regulation of macrophage chemotaxis, in Ear, Skin (PMID 29935281)
- [Indomethacin binds to 3,3-dimethylbutan-1-ol] inhibits the reaction [the compound results in increased positive regulation of mast cell degranulation], in Dermis, Mast Cells (PMID 29127031)
- the compound results in increased positive regulation of mast cell degranulation, in Dermis, Mast Cells (PMID 29127031)
- the compound results in increased positive regulation of neutrophil chemotaxis, in Ear, Skin (PMID 29935281)
- Matrix Metalloproteinase Inhibitors inhibits the reaction [the compound affects skin morphogenesis], in Skin (PMID 32479919)
- the compound affects skin morphogenesis, in Skin (PMID 32479919)

Compound: Mustard Gas (MeSH D009151)
